The TMEM147 (TMEM147) Family (TC 8.A.145)

Transporter Classification Database family. Class 8: Accessory Factors Involved in Transport; subclass 8.A: Auxiliary transport proteins.

The TMEM147 (TMEM147) Family

McGilvray et al. 2020 described a ~ 360 kDa ribosome-associated complex comprising the core Sec61 channel (TC# 3.A.5.9.1) and five accessory factors: TMCO1 (TC# 1.A.106.1.1), CCDC47 (TC# 8.A.142.1.1) and the Nicalin (TC# 8.A.144.1.1)-TMEM147 (TC# 8.A.145.1.1)-NOMO 2 (TC# 8.A.146.1.1) complex. Cryo-EM revealed a large assembly at the ribosome exit tunnel organized around a central membrane cavity. Similar to protein-conducting channels that facilitate movement of TMSs, cytosolic and luminal funnels in TMCO1 and TMEM147, respectively, suggested routes into the central membrane cavity. High-throughput mRNA sequencing showed selective translocon engagement with hundreds of different multi-pass membrane proteins. Consistent with a role in multi-pass membrane protein biogenesis, cells lacking different accessory components of this complex showed reduced levels of one such client, the glutamate transporter EAAT1 (TC# 2.A.23.2.6). These findings identified a human translocon complex and provided a molecular framework for understanding its role in multi-pass membrane protein biogenesis (McGilvray et al. 2020).

The nuclear envelope (NE) and the endoplasmic reticulum (ER) collaborate to control a multitude of nuclear and cytoplasmic actions. TMEM147 localizes to both NE and ER, and through direct and indirect interactions regulates processes as varied as production and transport of multipass membrane proteins, neuronal signaling, nuclear-shape, lamina and chromatin dynamics and cholesterol synthesis. Aiming to delineate the emerging multifunctionality of TMEM147, Maimaris et al. 2021 set first, to assess potentially more fundamental effects of TMEM147 on the ER and, second, to identify significantly TMEM147-associated cell-wide protein networks and pathways. Quantifying curved and flat ER markers RTN4 and CLIMP63/CKAP4, respectively, they found that TMEM147 silencing causes area and intensity increases for both RTN4 and CLIMP63, and the ER in general, with a profound shift toward flat areas, concurrent with reduction in DNA condensation. Protein network and pathway analyses based on comprehensive compilation of TMEM147 interactors, targets and co-factors served to manifest novel and established roles for TMEM147. Thus, algorithmically simplified significant pathways reflect TMEM147 function in ribosome binding, oxidoreductase activity, G protein-coupled receptor activity and transmembrane transport, while analysis of protein factors and networks identified hub proteins and corresponding pathways as potential targets of TMEM147 action (Maimaris et al. 2021).